MNXR198733: 3-hydroxy-9,10-secoandrosta-1,3,5(10)-triene-9,17-dione monooxygenase

Reaction: FMNH2 + 4-[2-(5-Hydroxy-2-methylphenyl)ethyl]-7a-methylhexahydro-1H-indene-1,5(4H)-dione + O2 = FMN + H(+) + 3,4-dihydroxy-9,10-secoandrosta-1,3,5(10)-triene-9,17-dione + H2O
Mass and charge balanced.
Compounds:
- FMNH2 (MNXM1107623; chebi:57618), C17H21N4O9P, charge -2, SMILES CC1=C(C)C=C2C(=C1)NC1=C(NC(=O)NC1=O)N2C[C@H](O)[C@H](O)[C@H](O)COP(=O)([O-])[O-]
- 4-[2-(5-Hydroxy-2-methylphenyl)ethyl]-7a-methylhexahydro-1H-indene-1,5(4H)-dione (MNXM4335; chebi:182415), C19H24O3, charge 0, SMILES CC1=C(CC[C@@H]2C(=O)CC[C@]3(C)C(=O)CC[C@@H]23)C=C(O)C=C1
- O2 (MNXM735438; chebi:15379), O2, charge 0, SMILES O=O
- FMN (MNXM1364148; chebi:58210), C17H18N4O9P, charge -3, SMILES CC1=C(C)C=C2C(=C1)N=C1C(=O)[N-]C(=O)N=C1N2C[C@H](O)[C@H](O)[C@H](O)COP(=O)([O-])[O-]
- H(+) (MNXM1; mnx:PROTON), H, charge 1, SMILES [H+]
- 3,4-dihydroxy-9,10-secoandrosta-1,3,5(10)-triene-9,17-dione (MNXM2606; chebi:15896), C19H24O4, charge 0, SMILES CC1=CC=C(O)C(O)=C1CC[C@@H]1C(=O)CC[C@]2(C)C(=O)CC[C@@H]12
- H2O (WATER; mnx:WATER), H2O, charge 0, SMILES [H]O[H]
EC numbers: 1.14.14.12 (3-hydroxy-9,10-secoandrosta-1,3,5(10)-triene-9,17-dione monooxygenase)

The same reaction in each source database:
- MetaCyc RXN-12717: 3-hydroxy-9,10-secoandrosta-1,3,5(10)-triene-9,17-dione + dioxygen + FMNH2 => H+ + 3,4-dihydroxy-9,10-secoandrosta-1,3,5(10)-triene-9,17-dione + H2O + FMN
- Rhea 31731: 3-hydroxy-9,10-secoandrosta-1,3,5(10)-triene-9,17-dione + FMNH2 + O2 = 3,4-dihydroxy-9,10-secoandrosta-1,3,5(10)-triene-9,17-dione + FMN + H2O + H(+)
